MNXR159743: NADHdehydrogenase,mitochondrial

Reaction: 4 PMF (MNXM01) [side 1] + NADH (MNXM10) [side 1] + ubiquinone-6 (MNXM1371361) [side 1] + H(+) (MNXM1) [side 1] = 4 PMF (MNXM01) [side 2] + ubiquinol-6 (MNXM5319) [side 1] + NAD(+) (MNXM8) [side 1]
Mass and charge balanced. Transport between compartments.
Compounds:
- PMF (MNXM01; mnx:PMF), H, charge 1, SMILES [H+]
- NADH (MNXM10; chebi:57945), C21H27N7O14P2, charge -2, SMILES NC(=O)C1=CN([C@@H]2O[C@H](COP(=O)([O-])OP(=O)([O-])OC[C@H]3O[C@@H](N4C=NC5=C4N=CN=C5N)[C@H](O)[C@@H]3O)[C@@H](O)[C@H]2O)C=CC1
- ubiquinone-6 (MNXM1371361; chebi:52971), C39H58O4, charge 0, SMILES COC1=C(OC)C(=O)C(C/C=C(\C)CC/C=C(\C)CC/C=C(\C)CC/C=C(\C)CC/C=C(\C)CCC=C(C)C)=C(C)C1=O
- H(+) (MNXM1; mnx:PROTON), H, charge 1, SMILES [H+]
- ubiquinol-6 (MNXM5319; chebi:52970), C39H60O4, charge 0, SMILES COC1=C(O)C(C)=C(C/C=C(\C)CC/C=C(\C)CC/C=C(\C)CC/C=C(\C)CC/C=C(\C)CCC=C(C)C)C(O)=C1OC
- NAD(+) (MNXM8; chebi:57540), C21H26N7O14P2, charge -1, SMILES NC(=O)C1=CC=C[N+]([C@@H]2O[C@H](COP(=O)([O-])OP(=O)([O-])OC[C@H]3O[C@@H](N4C=NC5=C4N=CN=C5N)[C@H](O)[C@@H]3O)[C@@H](O)[C@H]2O)=C1

The same reaction in each source database:
- BiGG NADH2_u6am (NADHdehydrogenase,mitochondrial): 4 H+ [cytosol] + Nicotinamide adenine dinucleotide [mitochondrion] + Ubiquinol 6 C39H60O4 [mitochondrion] = 5 H+ [mitochondrion] + Nicotinamide adenine dinucleotide - reduced [mitochondrion] + Ubiquinone 6 C39H58O4 [mitochondrion]
